Possible Homo sapiens genes, matched automatically to the figure's text: TSC1, TSC2, RHEB, EEF2K, EIF4E

Caption: Current concepts of the amino acid signaling pathway leading to protein synthesis. IRS, insulin receptor substrate; PKB, protein kinase B; AMPK, AMP-activated protein kinase; TSC, tuberous sclerosis complex; GβL, G protein β-subunit-like protein; mTOR, mammalian target of rapamycin; mTORC, mTOR complex; eIF, eukaryotic initiation factor; 4E-BP1, eIF4E-binding protein-1; S6K1, S6 kinase 1; eEF, eukaryotic elongation factor.
Paper: Leucine stimulates protein synthesis in skeletal muscle of neonatal pigs by enhancing mTORC1 activation. Agus Suryawan, et al. Am J Physiol Endocrinol Metab. 2008 Oct;295(4):E868-E875. PMC2575905, F1
Pathway figure: Current concepts of the amino acid signaling pathway leading to protein synthesis
